Lipoprotein biosynthesis (signal peptide cleavage) in Chlorobium phaeovibrioides (strain DSM 265 / 1930) (Prosthecochloris vibrioformis (strain DSM 265))

Class: Protein modification

Member: Lipoprotein signal peptidase, gene lspA (Cvib_0538), UniProt A4SDK1, EC 3.4.23.36
  Release of signal peptides from bacterial membrane prolipoproteins. Hydrolyzes -Xaa-Yaa-Zaa-|-(S,diacylglyceryl)Cys-, in which Xaa is hydrophobic (preferably Leu), and Yaa (Ala or Ser) and Zaa (Gly or Ala) have small, neutral side chains.
  Location: Cell inner membrane; Multi-pass membrane protein
  Evidence for the pathway: by sequence model
